Candidate Homo sapiens genes, from OCR of the figure and alias matching: GABPA, NFE2L2, GPX4, HMOX1, NFKBIA, RELA, SYT1, GORASP1, WNK1, TNF, IL1A, IL1B, NFKB1

Caption: Schematic illustration of Bilirubin alleviating pathological and physiological progression of OA by relieving oxidative stress and reducing inflammation. Bilirubin has the ability to reduce oxidative stress by not only directly depleting radicals but also activating the Nrf2 pathway, as well we to decrease inflammation by suppressing NF‐κB pathway
Paper: Bilirubin ameliorates osteoarthritis via activating Nrf2/HO‐1 pathway and suppressing NF‐κB signalling. Xinyu Zhao, et al. J Cell Mol Med. 2024 Apr;28(7). PMC10945086, F10
Pathway figure: Bilirubin alleviating pathological and physiological progression of OA by relieving oxidative stress and reducing inflammation
